A biochemical reaction

[Equation]
(9Z,11E)-(13S)-13-Hydroperoxyoctadeca-9,11-dienoic acid <=> (9Z,11E)-12-[(1E)-Hex-1-en-1-yloxy]dodeca-9,11-dienoic acid + H2O

[Compounds]
* H2O (C00001, H2O)
* (9Z,11E)-(13S)-13-Hydroperoxyoctadeca-9,11-dienoic acid (C04717, C18H32O4)
* (9Z,11E)-12-[(1E)-Hex-1-en-1-yloxy]dodeca-9,11-dienoic acid (C22918, C18H30O3)

[Pathways]
* Linoleic acid metabolism (map00591)
* Metabolic pathways (map01100)

The reaction described above: (9Z,11E,13S)-13-hydroperoxy-9,11-octadecadienoate lyase
KEGG reaction R13321

[Enzymes]
* etheroleic acid synthase (EC 4.2.1.183)

[Orthologs]
* etheroleic acid synthase (DES, K27599)
* etheroleic acid synthase (CYP74M3, K27600)
